Possible Homo sapiens genes, matched automatically to the figure's text: CASP6, CASP9, TNFRSF10B, TNFRSF10A, CASP8, CASP2, CASP3, CASP7, CASP5, TNFRSF10C, CASP14, FASLG, MAPK8, CASP12, TNFSF10, CASP1, TNFRSF1B, CASP4, BID, TNFRSF1A, MAPK9, MAPK10, TNFRSF10D, FAS, TNF, CASP10, EIF2AK3

Caption: Apoptosis occurs via two molecular pathways, extrinsic and intrinsic. The extrinsic pathway involves death ligand-induced activation of receptors, resulting in the formation of the death complex. The intrinsic pathway is activated by cellular stress and mitochondrial dysfunction. ER stress can induce apoptosis through JNK and CHOP, which activate the proapoptotic protein Bax, leading to mitochondrial dysfunction. Both apoptotic pathways activate intracellular proteases, the caspases, that cleave cell components in an organized way. The engulfment of the resulting apoptotic bodies by Kupffer cells promotes hepatic fibrosis and inflammation through the activation of stellate cells and the release of cytokines.CHOP: C/EBP homologous protein; Cyto c: Cytochrome c; ER: Endoplasmic reticulum; FasL: Fas ligand; PERK: PKR-like ER kinase; TRAIL: TNF-related apoptosis-inducing ligand.
Paper: Apoptosis in nonalcoholic fatty liver disease: diagnostic and therapeutic implications. Naim Alkhouri, et al. Expert Rev Gastroenterol Hepatol. ;5(2):201-212. PMC3119461, F2
Pathway figure: Apoptosis in nonalcoholic fatty liver disease: diagnostic and therapeutic implications
